Dikicioglu2018 - Genome-scale metabolic model of Saccharomyces cerevisiae including comprehensive iron metabolism network (BioModels MODEL1709260000): Valine, leucine and isoleucine biosynthesis
Organism: Saccharomyces cerevisiae S288C
16 reactions and 9 genes.
The model assigns no subsystems; reactions are grouped by the KEGG pathway of their KEGG reaction, so a group may be only a fragment of its pathway.

reaction | equation | compartment | EC | gene rule | PMID
2-aceto-2-hydroxybutanoate synthase | 2-oxobutanoate + H+ + pyruvate → (S)-2-acetyl-2-hydroxybutanoate + CO2 | mitochondrion | - | (ILV6 and ILV2) or ILV2 | 8972574
2-oxo-4-methyl-3-carboxypentanoate decarboxylation | (2S)-2-isopropyl-3-oxosuccinate + H+ → 4-methyl-2-oxopentanoate + CO2 | mitochondrion | - | BAT1 | -
leucine transaminase | 2-oxoglutarate + L-leucine ⇌ 4-methyl-2-oxopentanoate + L-glutamate | mitochondrion | - | BAT1 | 8798704
isoleucine transaminase | 2-oxoglutarate + L-isoleucine ⇌ (S)-3-methyl-2-oxopentanoate + L-glutamate | mitochondrion | - | BAT1 | 8798704
valine transaminase, mitochondiral | 2-oxoglutarate + L-valine ⇌ 3-methyl-2-oxobutanoate + L-glutamate | mitochondrion | - | BAT1 | 9748245
2-isopropylmalate synthase | 3-methyl-2-oxobutanoate + acetyl-CoA + H2O → 2-isopropylmalate + CoA + H+ | mitochondrion | - | LEU4 | 6090272
3-isopropylmalate dehydrogenase | (2R,3S)-3-isopropylmalate + NAD → (2S)-2-isopropyl-3-oxosuccinate + H+ + NADH | cytoplasm | - | LEU2 | 6297759
2-oxo-4-methyl-3-carboxypentanoate decarboxylation | (2S)-2-isopropyl-3-oxosuccinate + H+ → 4-methyl-2-oxopentanoate + CO2 | cytoplasm | - | BAT2 | -
leucine transaminase | 2-oxoglutarate + L-leucine ⇌ 4-methyl-2-oxopentanoate + L-glutamate | cytoplasm | - | BAT2 | 9748245
isoleucine transaminase | 2-oxoglutarate + L-isoleucine ⇌ (S)-3-methyl-2-oxopentanoate + L-glutamate | cytoplasm | - | BAT2 | 8798704
valine transaminase | 2-oxoglutarate + L-valine ⇌ 3-methyl-2-oxobutanoate + L-glutamate | cytoplasm | - | BAT2 | 9748245
2-isopropylmalate synthase | 3-methyl-2-oxobutanoate + acetyl-CoA + H2O → 2-isopropylmalate + CoA + H+ | cytoplasm | - | LEU4 or LEU9 | 6090272
2-isopropylmalate hydratase | 2-isopropylmaleic acid + H2O + 1e-14 Fe4S4 for non-mitochondrial holoproteins ⇌ 2-isopropylmalate + 1e-14 Fe4S4 for non-mitochondrial holoproteins | cytoplasm | - | LEU1 | 3071717
3-isopropylmalate dehydratase | (2R,3S)-3-isopropylmalate + 1e-14 Fe4S4 for non-mitochondrial holoproteins ⇌ 2-isopropylmaleic acid + H2O + 1e-14 Fe4S4 for non-mitochondrial holoproteins | cytoplasm | - | LEU1 | 3071717
dihydroxy-acid dehydratase (2,3-dihydroxy-3-methylpentanoate) | (2R,3R)-2,3-dihydroxy-3-methylpentanoate → (S)-3-methyl-2-oxopentanoate + H2O | mitochondrion | - | ILV3 | 14576278
dihydroxy-acid dehydratase (2,3-dihydroxy-3-methylbutanoate) | (R)-2,3-dihydroxy-3-methylbutanoate + 1e-14 Fe4S4 for other holoproteins → 3-methyl-2-oxobutanoate + H2O + 1e-14 Fe4S4 for other holoproteins | mitochondrion | - | ILV3 | 14576278